Ceramide-1 Sphinganine:n-C26:0) (cpd15221) in ModelSEED biochemistry

formula C44H89NO3, charge 0, mass 679.0

Synonyms: Ceramide-1 (Sphinganine:n-C26:0)

BiGG cer1_26

Formed in:
- Sphinganine + Hexacosanoyl-CoA <=> CoA + 2 H+ + Ceramide-1 Sphinganine:n-C26:0) (rxn09606)
- Ceramide-1 Sphinganine:n-C26:0) [inside] <=> Ceramide-1 Sphinganine:n-C26:0) [outside] (rxn13236)
- H2O + 0.01 Inositol phosphorylceramide, ceramide-1 (26C), yeast-specific <=> H+ + Inositol 1-phosphate + Ceramide-1 Sphinganine:n-C26:0) (rxn13327)
- H2O + 0.01 mannose-(inositol-P)2-ceramide, ceramide-1 (26C), yeast-specific <=> H+ + Ceramide-1 Sphinganine:n-C26:0) + Mannose-(inositol-P)2 (rxn13348)
- H2O + 0.01 mannose-inositol phosphorylceramide, ceramide-1 (26C), yeast-specific <=> H+ + Ceramide-1 Sphinganine:n-C26:0) + mannose-1D-myo-Inositol 1-phosphate (rxn13354)
Consumed in:
- 0.01 1-Phosphatidyl-myo-inositol + Ceramide-1 Sphinganine:n-C26:0) <=> 0.01 1,2-Diacylglycerol, yeast-specific + 0.01 Inositol phosphorylceramide, ceramide-1 (26C), yeast-specific (rxn09598)
- NADPH + O2 + H+ + Ceramide-1 Sphinganine:n-C26:0) <=> H2O + NADP + Ceramide-2' Sphinganine:n-C26:0OH) (rxn09604)
- NADPH + O2 + H+ + Ceramide-1 Sphinganine:n-C26:0) <=> H2O + NADP + Ceramide-2 Phytosphingosine:n-C26:0) (rxn09608)